Pathway figure: Peptide aromatic interactions modulated by fluorinated residues: Synthesis, structure and biological activity of Somatostatin analogs containing 3-(3′,5′difluorophenyl)-alanine
Paper: Peptide aromatic interactions modulated by fluorinated residues: Synthesis, structure and biological activity of Somatostatin analogs containing 3-(3′,5′difluorophenyl)-alanine. Pablo Martín-Gago, et al. Sci Rep. 2016;6:27285. PMC4895178, F2

Caption: (a) Synthesis of Fmoc-L-Dfp-OH. a) N-Ac-Gly-OH, AcONa, Ac2O, 2 h, 100 °C; b) MeONa, MeOH, 2 h, 70 °C; c) [Rh(S-MaxPHOS)(COD)]BF4 cat 3%, H2 (5 bar), MeOH, r.t.; d) HCl aq, 6 h, reflux; e) FmocOSu, Na2CO3, H2O, acetone, 0 °C to r.t.; (b) General schematic synthesis pathway for peptides. a) 1. Fmoc-L-Cys(trt)-OH (3 eq.), DIPEA (4 eq.), 2. MeOH; b) 1. Piperidine 20% DMF, 2. Fmoc-Aaa-OH (1.5–3 eq.), DIPCDI (3 eq.), HOBt (3 eq.), DMF, c) CH2Cl2/TFE/AcOH, d) 1. I2, 2. TFA/CH2Cl2/anisole/H2O.
